Puromycin biosynthesis

ModelSEED model template for human. Each reaction is followed by the functional roles that bring it into a model.

ATP + NAD <=> NADH + H+ + 3'-Keto-3'-deoxy-ATP (rxn03938; gapfilling)
L-Tyrosine + 3'-Amino-3'-deoxy-AMP <=> H2O + N6,N6,O-Trimethylpuromycin-5'-phosphate (rxn03941; gapfilling)
Acetyl-CoA + N6,N6,O-Trimethylpuromycin-5'-phosphate <=> CoA + H+ + N-Acetyl-N6,N6,O-tridemethylpuromycin-5'-phosphate (rxn03942; conditional)
S-Adenosyl-L-methionine + N-Acetyl-N6,N6,O-tridemethylpuromycin-5'-phosphate <=> S-Adenosyl-homocysteine + H+ + N-Acetyl-N6,O-didemethylpuromycin-5'-phosphate (rxn03943; conditional)
S-Adenosyl-L-methionine + N-Acetyl-N6,O-didemethylpuromycin-5'-phosphate <=> S-Adenosyl-homocysteine + H+ + N-Acetyl-O-demethylpuromycin-5'-phosphate (rxn03944; conditional)
S-Adenosyl-L-methionine + N-Acetyl-O-demethylpuromycin <=> S-Adenosyl-homocysteine + H+ + N-Acetylpuromycin (rxn03946; conditional)
H2O + N-Acetylpuromycin <=> Acetate + Puromycin (rxn03947; gapfilling)